Reaction: cytidine + H(+) + acetate = N(4)-acetylcytidine + H2O
Mass and charge balanced.
Compounds:
- cytidine (MNXM1363925; chebi:17562), C9H13N3O5, charge 0, SMILES NC1=NC(=O)N([C@@H]2O[C@H](CO)[C@@H](O)[C@H]2O)C=C1
- H(+) (MNXM1; mnx:PROTON), H, charge 1, SMILES [H+]
- acetate (MNXM26; chebi:30089), C2H3O2, charge -1, SMILES CC(=O)[O-]
- N(4)-acetylcytidine (MNXM64066; chebi:70989), C11H15N3O6, charge 0, SMILES CC(=O)NC1=NC(=O)N([C@@H]2O[C@H](CO)[C@@H](O)[C@H]2O)C=C1
- H2O (WATER; mnx:WATER), H2O, charge 0, SMILES [H]O[H]

The same reaction in each source database:
- KEGG: N4-Acetylcytidine + H2O <=> Cytidine + Acetate
- MetaCyc: N4-acetylcytidine + H2O => cytidine + acetate + H+
- Rhea: N(4)-acetylcytidine + H2O = cytidine + acetate + H(+)

Names: N4-acetylcytidine amidohydrolase; N(4)-acetylcytidine amidohydrolase
EC numbers: 3.5.1.135 (N(4)-acetylcytidine amidohydrolase)
Source identifiers: KEGG R12635, MetaCyc RXN-21270, Rhea 62932
MetaNetX MNXR171899
